EC 5.3.1.13: arabinose-5-phosphate isomerase (BRENDA)
Reaction: D-arabinose 5-phosphate = D-ribulose 5-phosphate
Class: Isomerases > Intramolecular oxidoreductases > Interconverting aldoses and ketoses, and related compounds
Synonyms: Arabinose phosphate isomerase, arabinose phosphate, Arabinose phosphate isomerase, Isomerase, arabinose phosphate, Phosphoarabinoisomerase, D-Arabinose 5-phosphate isomerase, API, D-arabinose-5-phosphate ketol-isomerase, KpsF, arabinose-5-phosphate isomerase, YrbH, GutQ, K-API, KPSF protein, L-API, G-API, D-arabinose-5-phosphate isomerase, KdsD, A5PI, arabinose 5-phosphate isomerase, c3406 protein, A5P isomerase, D-arabinose-5P isomerase, BF9343_0136
BRENDA pathways: CMP-KDO biosynthesis
KEGG pathways: Lipopolysaccharide biosynthesis
MetaCyc pathways: CMP-3-deoxy-D-manno-octulosonate biosynthesis; CMP-8-amino-3,8-dideoxy-D-manno-octulosonate biosynthesis

Volk, W.A. Purification and properties of phosphoarabinoisomerase from Propionibacterium pentosaceum (1960), J. Biol. Chem., 235, 1550-1553.
Organisms: Acidipropionibacterium acidipropionici
Substrates and products: D-Arabinose 5-phosphate -> D-Ribulose 5-phosphate (r)
Inhibitors (-): PCMB
pH optimum: 8
pH range: 7.5-8.5 (about 90% of maximal activity at pH 7.5 and 8.5)

Volk, W.A. D-Arabinose 5-phosphate isomerase (1966), Methods Enzymol., 9, 585-588.
Organisms: Acidipropionibacterium acidipropionici, Acidipropionibacterium acidipropionici E214
Substrates and products: D-Arabinose 5-phosphate -> D-Ribulose 5-phosphate [Acidipropionibacterium acidipropionici, Acidipropionibacterium acidipropionici E214]
Inhibitors (-): heavy metal ions [Acidipropionibacterium acidipropionici]; PCMB [Acidipropionibacterium acidipropionici]
KM: 1.98 mM for D-arabinose 5-phosphate [Acidipropionibacterium acidipropionici]
Specific activity: 5.4 µmol/min/mg [Acidipropionibacterium acidipropionici]
pH optimum: 8 [Acidipropionibacterium acidipropionici]
pH range: 7.5-8.5 (about 90% of maximal activity at pH 7.5 and 8.5) [Acidipropionibacterium acidipropionici]

Noltmann, E.A. Aldose-ketose isomerases (1972), The Enzymes, 3rd Ed. (Boyer, P. D. , ed. ), 6, 271-354.
Organisms: Acidipropionibacterium acidipropionici, Escherichia coli, Escherichia coli B / ATCC 11303
Natural substrates and products: D-Ribulose 5-phosphate -> ? [Acidipropionibacterium acidipropionici]; D-Ribulose 5-phosphate -> ? (the product arabinose 5-phosphate is the precursor for 2-keto-3-deoxyoctonate, a constituent of a cell wall lipopolysaccharide) [Escherichia coli, Escherichia coli B / ATCC 11303]
Substrates and products: D-Arabinose 5-phosphate -> D-Ribulose 5-phosphate (r) [Escherichia coli, Acidipropionibacterium acidipropionici, Escherichia coli B / ATCC 11303]
Inhibitors (-): Cd2+ [Escherichia coli]; Co2+ [Escherichia coli]; Mn2+ [Escherichia coli]; p-hydroxymercuribenzoate [Acidipropionibacterium acidipropionici, Escherichia coli]; Zn2+ [Escherichia coli]
KM: 0.54 mM for D-ribulose 5-phosphate [Escherichia coli]; 1.36 mM for D-arabinose 5-phosphate [Escherichia coli]; 1.98 mM for D-arabinose 5-phosphate [Acidipropionibacterium acidipropionici]
pH optimum: 8 [Escherichia coli, Acidipropionibacterium acidipropionici]

Bigham, E.C.; Gragg, Ch.E.; Hall, W.R.; Kelsey, J.E.; Mallory, W.R.; Richardson, C.B.; Benedict, C.; Ray, P.H. Inhibition of arabinose 5-phosphate isomerase. An approach to the inhibition of bacterial lipopolysaccharide biosynthesis (1984), J. Med. Chem., 27, 717-726.
Organisms: Escherichia coli
Reaction and mechanism: D-Arabinose 5-phosphate = D-ribulose 5-phosphate (mechanism is envisioned to involve an enediol intermediate)
Natural substrates and products: key enzyme in synthesis of lipopolysaccharides
Substrates and products: D-Arabinose 5-phosphate -> D-Ribulose 5-phosphate (r)
Inhibitors (-): Erythronic acid 4-phosphate (best inhibitor); Phosphorylated sugars (in a series of nonphosphorylated sugars, the order of decreasing inhibitory activity is as follows: aldonic acids, alditols, aldoses)
KM: 0.09-0.15 mM for ribulose 5-phosphate; 0.1-0.3 mM for D-arabinose 5-phosphate
Molecular weight: 135000 Da (gel filtration)

Tzeng, Y.L.; Datta, A.; Strole, C.; Kolli, V.S.; Birck, M.R.; Taylor, W.P.; Carlson, R.W.; Woodard, R.W.; Stephens, D.S. KpsF is the arabinose-5-phosphate isomerase required for 3-deoxy-D-manno-octulosonic acid biosynthesis and for both lipooligosaccharide assembly and capsular polysaccharide expression in Neisseria meningitidis (2002), J. Biol. Chem., 277, 24103-24113.
Organisms: Neisseria meningitidis
Natural substrates and products: enzyme is required for 3-deoxy-D-manno-octulosonic acid biosynthesis and for both lipooligosaccharide assembly and capsular polysaccharide expression
Cloning: expression in Escherichia coli
Names used: KpsF

Meredith, T.C.; Woodard, R.W. Escherichia coli YrbH is a D-arabinose 5-phosphate isomerase (2003), J. Biol. Chem., 278, 32771-32777.
Organisms: Escherichia coli
Protein: K-12
Natural substrates and products: D-ribulose 5-phosphate <=> D-arabinose 5-phosphate (first enzyme in the biosynthesis of 3-deoxy-D-manno-octulosonate)
Substrates and products: D-ribulose 5-phosphate <=> D-arabinose 5-phosphate; DL-glyceraldehyde 3-phosphate and D-erythrose 4-phosphate do not serve as alternate substrates
Inhibitors (-): Cd2+ (0.01 mM, complete inhibition); Cu2+; EDTA; Hg2+ (0.01 mM, complete inhibition); Ni2+; Zn2+ (0.01 mM, complete inhibition, IC50: 0.001-0.003 mM)
IC50: 0.001-0.003 mM for Zn2+ (0.01 mM, complete inhibition, IC50: 0.001-0.003 mM)
KM: 0.35 mM for D-ribulose 5-phosphate (pH 8.5, 37°C); 0.61 mM for D-arabinose 5-phosphate (pH 8.5, 37°C)
kcat: 157 s-1 for D-arabinose 5-phosphate (pH 8.5, 37°C); 255 s-1 for D-ribulose 5-phosphate (pH 8.5, 37°C)
Specific activity: 246 µmol/min/mg
Subunits: tetramer (4 * 35000, SDS-PAGE)
Molecular weight: 35000 Da (4 * 35000, SDS-PAGE); 122000 Da (gel filtration)
pH optimum: 8.4
pH range: 7-10 (pH 7.0: about 70% of maximal activity, pH 10.0: about 70% of maximal activity)
Storage: -80°C, stable for at least 1 month
Names used: API; YrbH

D'Aniello, S.; Spinelli, P.; Ferrandino, G.; Peterson, K.; Tsesarskia, M.; Fisher, G.; D'Aniello, A. Cephalopod vision involves dicarboxylic amino acids: D-aspartate, L-aspartate and L-glutamate (2005), Biochem. J., 386, 331-340.
Organisms: Escherichia coli, Escherichia coli CFT073
Protein: CFT073 [Escherichia coli, Escherichia coli CFT073]
Substrates and products: D-Arabinose 5-phosphate <=> D-Ribulose 5-phosphate [Escherichia coli, Escherichia coli CFT073]
Inhibitors (-): Cd2+ (0.01 mM, significant inhibition) [Escherichia coli]; Hg2+ (0.01 mM, significant inhibition) [Escherichia coli]; Zn2+ (0.01 mM, significant inhibition) [Escherichia coli]
KM: 0.3 mM for D-ribulose 5-phosphate [Escherichia coli]; 0.57 mM for D-arabinose 5-phosphate [Escherichia coli]
kcat: 15 s-1 for D-arabinose 5-phosphate [Escherichia coli]; 19 s-1 for D-ribulose 5-phosphate [Escherichia coli]
Molecular weight: 145000 Da (gel filtration) [Escherichia coli]
pH optimum: 7.8 [Escherichia coli]
Purification: recombinant [Escherichia coli]
Names used: D-Arabinose 5-phosphate isomerase [Escherichia coli]

Meredith, T.C.; Woodard, R.W. Identification of GutQ from Escherichia coli as a D-arabinose 5-phosphate isomerase (2005), J. Bacteriol., 187, 6936-6942.
Organisms: Escherichia coli
Natural substrates and products: D-Arabinose 5-phosphate -> D-Ribulose 5-phosphate (the gut operon is inducible. GutQ is not directly involved in D-glucitol catabolism. The conditional mutant TCM15(DELTAgutQDELTAkdsD) is dependent on exogenous D-arabinose 5-phosphate both for lipopolysaccharide synthesis/growth and for upregulation of the gut operon)
Substrates and products: D-Arabinose 5-phosphate -> D-Ribulose 5-phosphate
Metals and ions: Zn2+ (contains 1.4 Zn2+ per subunit)
Activators (+): EDTA (0.01 mM)
Inhibitors (-): Zn2+ (0.01 mM)
KM: 0.64 mM for D-ribulose 5-phosphate; 1.2 mM for D-arabinose 5-phosphate
kcat: 218 s-1 for D-arabinose 5-phosphate; 242 s-1 for D-ribulose 5-phosphate
Subunits: tetramer (4 * 33909, electrospray ionization mass spectrometry)
Molecular weight: 33909 Da (4 * 33909, electrospray ionization mass spectrometry); 133000 Da (gel filtration)
pH optimum: 8.3
Cloning: GutQ. GutQ is a second copy of D-arabinose 5-phosphate isomerase (API) from the genome of Escherichia coli K-12, with biochemical properties similar to those of KdsD
Purification: recombinant GutQ
Names used: GutQ

Meredith, T.C.; Woodard, R.W. Characterization of Escherichia coli D-arabinose 5-phosphate isomerase encoded by kpsF: implications for group 2 capsule biosynthesis (2006), Biochem. J., 395, 427-432.
Organisms: Escherichia coli, Escherichia coli CFT073
Protein: kdsD (P45395) (CFT073) [Escherichia coli, Escherichia coli CFT073]
Substrates and products: D-Arabinose 5-phosphate <=> D-Ribulose 5-phosphate (product: no activity with D-ribose-5-phosphate, D-arabinose, D-glucose-6-phosphate, D-mannose-6-phosphate, alpha-D-glucose-1-phosphate and D-glucosamine-6-phosphate) [Escherichia coli, Escherichia coli CFT073]; D-Arabinose 5-phosphate <=> D-Ribulose 5-phosphate (product: Ru5P, no activity with D-ribose-5-phosphate, D-arabinose, D-glucose-6-phosphate, D-mannose-6-phosphate, alpha-D-glucose-1-phosphate and D-glucosamine-6-phosphate) [Escherichia coli, Escherichia coli CFT073]; D-Arabinose 5-phosphate <=> D-Ribulose 5-phosphate (A5P; product: Ru5P, no activity with D-ribose-5-phosphate, D-arabinose, D-glucose-6-phosphate, D-mannose-6-phosphate, alpha-D-glucose-1-phosphate and D-glucosamine-6-phosphate) [Escherichia coli, Escherichia coli CFT073]
Metals and ions: Ca2+ (weak activator) [Escherichia coli]; Fe2+ (weak activator) [Escherichia coli]; Mg2+ (weak activator) [Escherichia coli]; Mn2+ (weak activator) [Escherichia coli]; Ba2+, Co2+, Ni2+ have no effect [Escherichia coli]
Activators (+): EDTA [Escherichia coli]
Inhibitors (-): Cd2+ [Escherichia coli]; Cu2+ [Escherichia coli]; Hg2+ [Escherichia coli]; Zn2+ [Escherichia coli]
KM: 0.3 mM for D-ribulose 5-phosphate [Escherichia coli]; 0.35 mM for D-ribulose 5-phosphate [Escherichia coli]; 0.57 mM for D-arabinose 5-phosphate [Escherichia coli]; 0.61 mM for D-arabinose 5-phosphate [Escherichia coli]; 0.64 mM for D-ribulose 5-phosphate [Escherichia coli]; 1.2 mM for D-arabinose 5-phosphate [Escherichia coli]
Specific activity: 25 µmol/min/mg [Escherichia coli]
Subunits: tetramer (4 x 133909, MALDI-MS) [Escherichia coli]; tetramer (4 x 35000, SDS-PAGE, MALDI-MS) [Escherichia coli]; tetramer (4 x 35100, MALDI-MS) [Escherichia coli]
Molecular weight: 122000 Da (gel filtration) [Escherichia coli]; 133000 Da (gel filtration) [Escherichia coli]; 145000 Da (gel filtration) [Escherichia coli]
pH optimum: 7.75 [Escherichia coli]; 8.25 [Escherichia coli]; 8.4 [Escherichia coli]
pH range: 7-8.5 [Escherichia coli]
Storage: -80° [Escherichia coli]
Cloning: overexpression in Escherichia coli [Escherichia coli]
Purification: of the recombinant protein by Q-Sepharose fast flow column chromatography [Escherichia coli]
Names used: G-API (D-glucitol phosphotranferase operon related API) [Escherichia coli]; K-API (capsular K-antigen related API) [Escherichia coli]; KpsF [Escherichia coli]; KPSF protein [Escherichia coli]; L-API (LPS related API) [Escherichia coli]

Tan, L.; Darby, C. Yersinia pestis YrbH is a multifunctional protein required for both 3-deoxy-D-manno-oct-2-ulosonic acid biosynthesis and biofilm formation (2006), Mol. Microbiol., 61, 861-870.
Organisms: Yersinia pestis
Protein: wild type and CDY176 deletion mutant
Substrates and products: D-ribulose 5-phosphate <=> D-arabinose 5-phosphate (product: synthesis of 3-deoxy-D-manno-oct-2-ulosonic acid, biofilm formation); no biofilm formation by the deletion mutant CDY176
Variants: the deletion mutants CDY17615 are transformed with 15 low copy number constructs to study the abilty to biofilms
Names used: API; arabinose-5-phosphate isomerase; D-arabinose-5-phosphate isomerase; YrbH

Yeom, S.J.; Kim, N.H.; Park, C.S.; Oh, D.K. L-ribose production from L-arabinose by using purified L-arabinose isomerase and mannose-6-phosphate isomerase from Geobacillus thermodenitrificans (2009), Appl. Environ. Microbiol., 75, 6941-6943.
Organisms: Escherichia coli
Protein: API is encoded by two paralogous genes kdsD and gutQ, which may substitute for each other
Natural substrates and products: D-Arabinose 5-phosphate -> D-Ribulose 5-phosphate
Substrates and products: 3-deoxy-D-arabinose 5-phosphate -> 3-deoxy-D-glycero-pentulose 5-phosphate (KdsD converts 3-deoxy-A5P to 3-deoxy-Ru5P, but the catalysis proceeds tenfold slower than for the natural substrate isomerization); 4-deoxy-D-arabinose 5-phosphate -> 4-deoxy-D-glycero-pentulose 5-phosphate (KdsD converts 4-deoxy-A5P to 4-deoxy-Ru5P, but the catalysis proceeds slower than for the natural substrate isomerization); KdsD substrate specificity, overview
Inhibitors (-): Zn2+ (inhibits substrate binding by the enzyme in a reversible manner)
Subunits: tetramer
pH optimum: 7.3 (assay at)
Temperature optimum: 37 °C (assay at)
Cloning: kdsD and gutQ, API is encoded by the two paralogous genes, which may substitute for each other, expression of His-tagged KdsD in Escherichia coli strain BL21(DE3), subcloning in strain DH5alpha
Purification: recombinant His-tagged KdsD from Escherichia coli strain Bl21(DE3) by nickel affinity chromatography
Names used: API; GutQ; KdsD

Yep, A.; Sorenson, R.J.; Wilson, M.R.; Showalter, H.D.; Larsen, S.D.; Keller, P.R.; Woodard, R.W. Enediol mimics as inhibitors of the D-arabinose 5-phosphate isomerase (KdsD) from Francisella tularensis (2011), Bioorg. Med. Chem. Lett., 21, 2679-2682.
Organisms: Francisella tularensis
Natural substrates and products: D-Arabinose 5-phosphate <=> D-Ribulose 5-phosphate
Inhibitors (-): (2R,3R)-2,3-dihydroxy-4-(hydroxyamino)-4-oxobutyl phosphate; (2R,3R)-4-amino-2,3-dihydroxy-4-oxobutyl phosphate; (2S,3R)-2,3-bis(acetyloxy)-4-(hydroxyamino)-4-oxobutyl phosphate; oxido(dioxo)[(2R,3R)-N,2,3-trihydroxy-4-(hydroxy-kO)butanamidato]phosphate(2-); [(2R,3R)-1-(hydroxy-kO)-4-(hydroxyamino)-4-oxobutane-2,3-diyl diacetatato](oxido)dioxophosphate(2-); [(2R,3R)-2,3-dihydroxy-4-(hydroxy-kO)butanamidato](oxido)dioxophosphate(2-); [(4R,5R)-5-(hydroxycarbamoyl)-2,2-dimethyl-1,3-dioxolan-4-yl]methyl phosphate; [(4R,5R)-N-hydroxy-5-[(hydroxy-kO)methyl]-2,2-dimethyl-1,3-dioxolane-4-carboxamidato](oxido)dioxophosphate(2-)
Ki: 0.007 mM for [(2R,3R)-1-(hydroxy-kO)-4-(hydroxyamino)-4-oxobutane-2,3-diyl diacetatato](oxido)dioxophosphate(2-) (at 37°C, pH not specified in the publication); 0.01 mM for [(2R,3R)-2,3-dihydroxy-4-(hydroxy-kO)butanamidato](oxido)dioxophosphate(2-) (at 37°C, pH not specified in the publication); 0.035 mM for oxido(dioxo)[(2R,3R)-N,2,3-trihydroxy-4-(hydroxy-kO)butanamidato]phosphate(2-) (at 37°C, pH not specified in the publication); 3 mM for [(4R,5R)-N-hydroxy-5-[(hydroxy-kO)methyl]-2,2-dimethyl-1,3-dioxolane-4-carboxamidato](oxido)dioxophosphate(2-) (at 37°C, pH not specified in the publication)
IC50: 0.007 mM for (2S,3R)-2,3-bis(acetyloxy)-4-(hydroxyamino)-4-oxobutyl phosphate (pH and temperature not specified in the publication); 0.01 mM for (2R,3R)-4-amino-2,3-dihydroxy-4-oxobutyl phosphate (pH and temperature not specified in the publication); 0.035 mM for (2R,3R)-2,3-dihydroxy-4-(hydroxyamino)-4-oxobutyl phosphate (pH and temperature not specified in the publication); 3 mM for [(4R,5R)-5-(hydroxycarbamoyl)-2,2-dimethyl-1,3-dioxolan-4-yl]methyl phosphate (pH and temperature not specified in the publication)
KM: 0.38 mM for D-arabinose 5-phosphate (at 37°C, pH not specified in the publication)
kcat: 141 s-1 for D-arabinose 5-phosphate (at 37°C, pH not specified in the publication)
Cloning: expressed in Escherichia coli; expressed in Escherichia coli BL21(DE3) cells
Purification: metal-affinity column chromatography
Names used: A5PI; D-Arabinose 5-phosphate isomerase; KdsD

Airoldi, C.; Sommaruga, S.; Merlo, S.; Sperandeo, P.; Cipolla, L.; Polissi, A.; Nicotra, F. Targeting bacterial membranes: NMR spectroscopy characterization of substrate recognition and binding requirements of D-arabinose-5-phosphate isomerase (2010), Chemistry, 16, 1897-1902.
Organisms: Escherichia coli
Protein: kdsD (P45395)
Natural substrates and products: D-Arabinose 5-phosphate <=> D-Ribulose 5-phosphate
Substrates and products: 3-deoxy-D-threo-pentofuranose 5-phosphate -> 3-deoxy-D-glycero-pentulose 5-phosphate (the catalysis proceeds 10fold slower than for the natural substrate isomerization); 4-deoxy-D-threo-arabinose 5-phosphate -> 4-deoxy-D-glycero-pentulose 5-phosphate (the isomerization rate for this compound is 2fold higher than that of the natural substrate); the enzyme does not isomerize D-xylulose-5-phosphate, D-arabinose, D-ribose, and D-ribulose
Inhibitors (-): Zn2+ (Zn2+ inhibits substrate binding in a reversible manner)
Function: metabolism (API is a key enzyme in the biosynthesis of lipopolysaccharide, it catalyzes the first reaction of 3-deoxy-d-manno-octulosonate biosynthesis)
Cloning: expressed in Escherichia coli BL21(DE3) cells
Purification: Ni-NTA agarose column chromatography, gel filtration
Names used: API; D-arabinose-5-phosphate isomerase; KdsD

Mosberg, J.A.; Yep, A.; Meredith, T.C.; Smith, S.; Wang, P.F.; Holler, T.P.; Mobley, H.L.; Woodard, R.W. A unique arabinose 5-phosphate isomerase found within a genomic island associated with the uropathogenicity of Escherichia coli CFT073 (2011), J. Bacteriol., 193, 2981-2988.
Organisms: Escherichia coli, Escherichia coli CFT073
Substrates and products: D-Arabinose 5-phosphate <=> D-Ribulose 5-phosphate [Escherichia coli, Escherichia coli CFT073]; D-ribulose 5-phosphate <=> D-arabinose 5-phosphate [Escherichia coli, Escherichia coli CFT073]; D-ribose 5-phosphate, D-arabinose, D-glucose-6-phosphate, D-mannose 6-phosphate, and D-glucosamine 6-phosphate are no substrates [Escherichia coli, Escherichia coli CFT073]
Metals and ions: Ba2+ (stimulates activity) [Escherichia coli]; Ca2+ (stimulates activity) [Escherichia coli]; Co2+ (stimulates activity) [Escherichia coli]; Cu2+ (stimulates activity) [Escherichia coli]; Fe2+ (stimulates activity) [Escherichia coli]; Mg2+ (stimulates activity) [Escherichia coli]; Mn2+ (stimulates activity) [Escherichia coli]; Ni2+ (stimulates activity) [Escherichia coli]; Zn2+ (c3406 protein possesses 0.72 equivalent of Zn2+ per subunit) [Escherichia coli]
Activators (+): EDTA (EDTA treatment increases the activity of c3406 protein by approximately 2.5fold) [Escherichia coli]
Inhibitors (-): Cd2+ [Escherichia coli]; Hg2+ [Escherichia coli]; Zn2+ [Escherichia coli]
KM: 0.7 mM for D-ribulose 5-phosphate (pH 6.6, 37°C) [Escherichia coli]; 1.92 mM for D-arabinose 5-phosphate (pH 6.6, 37°C) [Escherichia coli]
kcat: 10.5 s-1 for D-ribulose 5-phosphate (pH 6.6, 37°C) [Escherichia coli]; 16.8 s-1 for D-arabinose 5-phosphate (pH 6.6, 37°C) [Escherichia coli]
kcat/KM: 8.8 mM-1 s-1 for D-arabinose 5-phosphate (pH 6.6, 37°C) [Escherichia coli]; 15 mM-1 s-1 for D-ribulose 5-phosphate (pH 6.6, 37°C) [Escherichia coli]
Function: malfunction (a c3406 deletion mutant is still able to compete with wild type CFT073 in a transurethral cochallenge in mice and cannot colonize the mouse kidney) [Escherichia coli]; physiological function (the presence of c3406 is not essential for a pathogenic phenotype) [Escherichia coli]
Subunits: trimer or tetramer (x * 21000, SDS-PAGE) [Escherichia coli]; trimer or tetramer (x * 20888, mass spectrometry) [Escherichia coli]
Molecular weight: 20888 Da (x * 20888, mass spectrometry) [Escherichia coli]; 21000 Da (x * 21000, SDS-PAGE) [Escherichia coli]; 73000 Da (gel filtration) [Escherichia coli]
pH optimum: 6.6 [Escherichia coli]
pH range: 5.5-7.5 (only trace A5P isomerase activity observed below pH 5.5 or above pH 7.5) [Escherichia coli]
Cloning: expressed in Escherichia coli BL21(DE3) cells [Escherichia coli]
Purification: ammonium sulfate precipitation and MonoQ column chromatography [Escherichia coli]
Names used: A5P isomerase [Escherichia coli]; arabinose 5-phosphate isomerase [Escherichia coli]; c3406 protein [Escherichia coli]

Gourlay, L.J.; Sommaruga, S.; Nardini, M.; Sperandeo, P.; Deho, G.; Polissi, A.; Bolognesi, M. Probing the active site of the sugar isomerase domain from E. coli arabinose-5-phosphate isomerase via X-ray crystallography (2010), Protein Sci., 19, 2430-2439.
Organisms: Escherichia coli
Protein: kdsD (P45395)
Substrates and products: D-Arabinose 5-phosphate <=> D-Ribulose 5-phosphate
Specific activity: 29.55 µmol/min/mg (pH and temperature not specified in the publication)
Variants: H88A (the enzyme site-specific mutant is able to catalyze the isomerization of A5P to R5P in vitro with 9.5% of the wild type protein activity); K59A (catalytically inactive)
Subunits: tetramer (x-ray crystallography)
Molecular weight: 35000 Da (full-length protein, SDS-PAGE)
Crystal structure: mutant enzyme K59A, sitting drop vapor diffusion method, using 20% PEG 8K and 0.1 M HEPES, pH 7.5
Cloning: expressed in Escherichia coli BB-8 cells
Purification: Ni-chelate affinity column chromatography
Names used: API; D-arabinose-5-phosphate isomerase; KdsD

Airoldi, C.; Sommaruga, S.; Merlo, S.; Sperandeo, P.; Cipolla, L.; Polissi, A.; Nicotra, F. Targeting bacterial membranes: identification of Pseudomonas aeruginosa D-arabinose-5P isomerase and NMR characterisation of its substrate recognition and binding properties (2011), ChemBioChem, 12, 719-727.
Organisms: Pseudomonas aeruginosa
Natural substrates and products: D-Arabinose 5-phosphate <=> D-Ribulose 5-phosphate
Substrates and products: 3-deoxy-D-threo-pentofuranose 5-phosphate -> 3-deoxy-D-glycero-pentulose 5-phosphate (the catalytic efficiency is about 1000times lower than for the natural substrate D-arabinose 5-phosphate); 4-deoxy-D-threo-pentofuranose 5-phosphate -> 4-deoxy-D-glycero-pentulose 5-phosphate (the catalytic efficiency is comparable with the natural substrate D-arabinose 5-phosphate); no activity with D-ribose 5-phosphate
Specific activity: 0.092 µmol/min/mg (mutant enzyme K56A, in Tris·HCl, (pH 8.5, 50 mM), at 37°C); 29.5 µmol/min/mg (recombinant wild type enzyme, in Tris·HCl, (pH 8.5, 50 mM), at 37°C)
Function: metabolism (the enzyme is involved in the biosynthesis of 3-deoxy-D-manno-oct-2-ulosonic acid and thus of lipopolysaccharide)
Variants: H190A (inactive); H85A (inactive); K56A (the mutant shows 0.31% residual activity compared to the wild type enzyme)
Subunits: x * 34000, SDS-PAGE; x * 34067, calculated from amino acid sequence
Molecular weight: 34000 Da (x * 34000, SDS-PAGE); 34067 Da (x * 34067, calculated from amino acid sequence)
Cloning: expressed in Escherichia coli
Purification: Ni-NTA agarose column chromatography
Names used: API; D-arabinose-5P isomerase; KdsD

Chiu, H.J.; Grant, J.C.; Farr, C.L.; Jaroszewski, L.; Knuth, M.W.; Miller, M.D.; Elsliger, M.A.; Deacon, A.M.; Godzik, A.; Lesley, S.A.; Wilson, I.A. Structural analysis of arabinose-5-phosphate isomerase from Bacteroides fragilis and functional implications (2014), Acta Crystallogr. Sect. D, 70, 2640-2651 .
Organisms: Bacteroides fragilis, Bacteroides fragilis DSM 2151
Protein: BF9343_0136 (Q5LIW1) [Bacteroides fragilis, Bacteroides fragilis DSM 2151]
Crystal structure: to 1.7 A resolution, a tetramer of a single-domain sugar isomerase with an endogenous ligand, cytidine 5'-monophosphate-3-deoxy-D-mannooct-2-ulosonate, bound at the active site. Cytidine 5'-monophosphate-3-deoxy-D-mannooct-2-ulosonate corresponds to the end product in the 3-deoxy-D-mannooct-2-ulosonate biosynthetic pathway and presumably acts as a feedback inhibitor [Bacteroides fragilis]
Names used: BF9343_0136 [Bacteroides fragilis]

Gabrielli, L.; Merlo, S.; Airoldi, C.; Sperandeo, P.; Gianera, S.; Polissi, A.; Nicotra, F.; Holler, T.P.; Woodard, R.W.; Cipolla, L. Arabinose 5-phosphate isomerase as a target for antibacterial design studies with substrate analogues and inhibitors (2014), Bioorg. Med. Chem., 22, 2576-2583 .
Organisms: Pseudomonas aeruginosa, Pseudomonas aeruginosa DSM 22644
Protein: kdsD (Q9HVW0) [Pseudomonas aeruginosa, Pseudomonas aeruginosa DSM 22644]
Substrates and products: KdsD may bind the furanose form of D-arabinose 5-phosphate. The hydroxyl group at C3 and the phosphate group at C5 of the KdsD substrate are important for substrate recognition [Pseudomonas aeruginosa, Pseudomonas aeruginosa DSM 22644]
Names used: KdsD [Pseudomonas aeruginosa]

Cech, D.; Wang, P.F.; Holler, T.P.; Woodard, R.W. Analysis of the arabinose-5-phosphate isomerase of Bacteroides fragilis provides insight into regulation of single-domain arabinose phosphate isomerases (2014), J. Bacteriol., 196, 2861-2868 .
Organisms: Bacteroides fragilis, Bacteroides fragilis DSM 2151
Protein: BF9343_0136 (Q5LIW1) [Bacteroides fragilis, Bacteroides fragilis DSM 2151]
Substrates and products: D-Arabinose 5-phosphate <=> D-Ribulose 5-phosphate [Bacteroides fragilis, Bacteroides fragilis DSM 2151]; D-ribulose 5-phosphate <=> D-arabinose 5-phosphate [Bacteroides fragilis, Bacteroides fragilis DSM 2151]
Metals and ions: purified protein does not contain metal ions [Bacteroides fragilis]
Inhibitors (-): cytidine 5'-monophospho-3-deoxy-D-manno-2-octulosonic acid (final product of the 3-deoxy-D-manno-2-octulosonic acid biosynthesis pathway) [Bacteroides fragilis]
Ki: 0.0019 mM for cytidine 5'-monophospho-3-deoxy-D-manno-2-octulosonic acid (pH 8.5, 37°C) [Bacteroides fragilis]
KM: 0.485 mM for D-ribulose 5-phosphate (pH 8.5, 37°C) [Bacteroides fragilis]; 34.5 mM for D-arabinose 5-phosphate (pH 8.5, 37°C) [Bacteroides fragilis]
kcat: 18.5 s-1 for D-ribulose 5-phosphate (pH 8.5, 37°C) [Bacteroides fragilis]; 253 s-1 for D-arabinose 5-phosphate (pH 8.5, 37°C) [Bacteroides fragilis]
kcat/KM: 7.3 mM-1 s-1 for D-arabinose 5-phosphate (pH 8.5, 37°C) [Bacteroides fragilis]; 38 mM-1 s-1 for D-ribulose 5-phosphate (pH 8.5, 37°C) [Bacteroides fragilis]
Function: physiological function (expression in Escherichia coli complements an arabinose-5-phosphate isomerase deficient strain) [Bacteroides fragilis]
Subunits: tetramer (4 * 21000, SDS-PAGE, 4 * 21810, mass spectrometry) [Bacteroides fragilis]
Molecular weight: 85900 Da (gel fitration) [Bacteroides fragilis]
pH optimum: 7.8-9 (broad) [Bacteroides fragilis]

Cech, D.; Markin, K.; Woodard, R. Identification of a D-arabinose-5-phosphate isomerase in the Gram-positive Clostridium tetani (2017), J. Bacteriol., 199, e00246 .
Organisms: Clostridium tetani
Protein: A0A4Q0VE60
Substrates and products: D-Arabinose 5-phosphate -> D-Ribulose 5-phosphate; D-ribulose 5-phosphate -> D-arabinose 5-phosphate; no substrates: D-arabinose, D-arabinose-5-phosphate, D-glucose-6-phosphate, D-mannose-6-phosphate, D-glucosamine-6-phosphate, D-glucose-1-phosphate, and D-ribose-5-phosphate
KM: 1.89 mM for D-arabinose 5-phosphate (pH 6.5, 37°C); 6.65 mM for D-ribulose 5-phosphate (pH 6.5, 37°C)
kcat: 86.7 s-1 for D-ribulose 5-phosphate (pH 6.5, 37°C); 102 s-1 for D-arabinose 5-phosphate (pH 6.5, 37°C)
kcat/KM: 13 mM-1 s-1 for D-ribulose 5-phosphate (pH 6.5, 37°C); 54 mM-1 s-1 for D-arabinose 5-phosphate (pH 6.5, 37°C)
Function: physiological function (expression complements the API deficiency of an Escherichia coli API knockout strain)
Subunits: tetramer (4 * 26000, SDS-PAGE, His-tagged recombinant protein, x * 25740, calculated from sequence)
Molecular weight: 109200 Da (gel filtration)
pH optimum: 6-8 (broad)
Cloning: expression in Escherichia coli
Names used: API

Qu, Y.; Zhang, Z.; Wang, C.; Wang, L.; Wu, L. Expression, purification and characterization of arabinose-5-phosphate isomerase from Arabidopsis thaliana (2016), Sheng Wu Gong Cheng Xue Bao, 32, 1060-1069 .
Organisms: Arabidopsis thaliana
Substrates and products: D-Arabinose 5-phosphate -> D-Ribulose 5-phosphate
Activators (+): EDTA (5 mM, activation)
Inhibitors (-): Cd2+; Co2+
KM: 0.16 mM for D-arabinose 5-phosphate (pH 8.0, 37°C)
Subunits: protein exists as polymers, dimers, and monomers in water solution, gel filtration
pH optimum: 8
Temperature optimum: 37 °C
Cloning: expression in Escherichia coli
Names used: KdsD